loxl2a, lysyl oxidase-like 2a (Danio rerio)

Lipid-related gene in the LIPID MAPS Proteome Database (LMP012116). Gene ID 565508. UniProt F1QQC3.

EC Number: 1.4.3.13
Catalytic Activity: Peptidyl-L-lysyl-peptide + O(2) + H(2)O = peptidyl-allysyl-peptide + NH(3) + H(2)O(2).
Cofactor: Name=Cu cation; Xref=ChEBI:CHEBI:23378; Evidence={ECO:0000250};
Cofactor: Name=lysine tyrosylquinone residue; Xref=ChEBI:CHEBI:20489; Evidence={ECO:0000250}; Note=Contains 1 lysine tyrosylquinone. {ECO:0000250};
Function: Mediates the post-translational oxidative deamination of lysine residues on target proteins leading to the formation of deaminated lysine (allysine). When nuclear, acts as a transcription corepressor and probably specifically mediates deamination of histone H3. Involved in epithelial to mesenchymal transition (EMT) and participates in repression of E-cadherin, probably by mediating deamination of histone H3. Acts as a regulator of chondrocyte differentiation, probably by regulating expression of factors that control chondrocyte differentiation (By similarity). When secreted in extracellular matrix, promotes cross-linking of extracellular matrix proteins by mediating oxidative deamination of peptidyl lysine residues in precursors to fibrous collagen and elastin. Acts as a regulator of sprouting angiogenesis, probably via collagen IV scaffolding. {ECO:0000250, ECO:0000269 PubMed:21835952}.
Ptm: The lysine tyrosylquinone cross-link (LTQ) is generated by condensation of the epsilon-amino group of a lysine with a topaquinone produced by oxidation of tyrosine. {ECO:0000250}.
Similarity: Belongs to the lysyl oxidase family. {ECO:0000305}.
Similarity: Contains 4 SRCR domains. {ECO:0000255 PROSITE- ProRule:PRU00196}.
Subcellular Location: Secreted, extracellular space, extracellular matrix, basement membrane {ECO:0000250}. Nucleus {ECO:0000250}. Chromosome {ECO:0000250}. Note=Associated with chromatin (By similarity). It is unclear how loxl2a is nuclear: it contains a clear signal sequence and is predicted to localize in the extracellular medium. However, different reports confirmed the intracellular location and its key role in transcription regulation. {ECO:0000250}.
GO function: copper ion binding (IEA); protein-lysine 6-oxidase activity (IEA); scavenger receptor activity (IEA)
GO process: chromatin modification (IEA); collagen fibril organization (ISS); endothelial cell migration (ISS); endothelial cell proliferation (ISS); epithelial to mesenchymal transition (ISS); negative regulation of transcription, DNA-templated (ISS); positive regulation of chondrocyte differentiation (ISS); response to hypoxia (ISS); sprouting angiogenesis (IMP); transcription, DNA-templated (IEA)
GO component: basement membrane (ISS); chromosome (IEA); membrane (IEA); nucleus (IEA)
Domains: Lysyl oxidase; Lysyl oxidase, conserved site; SRCR domain; SRCR-like domain